ModelSEED biochemistry: compounds

Anemone blue anthocyanin 4 (cpd08915): formula C58H56O36, charge -2, mass 1327.0; SMILES O=C(C=Cc1ccc(O)c(O)c1)O[C@H]1[C@H](O[C@H]2[C@H](OC3=Cc4c(O)cc(O[C@@H]5O[C@H](C[O+]=C([O-])C=Cc6ccc(O)c(O)c6)[C@@H](O)[C@H](O)[C@H]5O)cc4OC3=C3C=C(O)C(=O)C(=O)C3)O[C@H](COC(=O)CC(=O)OC(C(=O)[O-])C(O)C(=O)[O-])[C@H](O)[C@@H]2O)O[C@H](CO)[C@@H](O)[C@@H]1O; InChIKey VEBNIHVOQMXVKZ-HFDUDUOVSA-L; KEGG C12133
Petunidin 3-glucoside (cpd08921): formula C22H22O12, charge 0, mass 477.0; SMILES COc1cc(-c2[o+]c3cc(O)cc([O-])c3cc2O[C@@H]2O[C@H](CO)[C@@H](O)[C@H](O)[C@H]2O)cc(O)c1O; InChIKey CCQDWIRWKWIUKK-QKYBYQKWSA-N; synonyms Petunidin 3-O-glucoside; petunidin-3-O-beta-D-glucopyranoside; petunidin-3-O-beta-D-glucoside; petunidin-3-monoglucoside; KEGG C12139; MetaCyc CPD-22375; reaction: Mirtillin <=> Petunidin 3-glucoside (rxn04404)
AMAC (cpd08925): formula C13H10N2O, charge 0, mass 210.0; SMILES Nc1ccc2[nH]c3ccccc3c(=O)c2c1; InChIKey PIGCSKVALLVWKU-UHFFFAOYSA-N; synonyms 2-Aminoacridone; 2-aminoacridone; KEGG C12143; MetaCyc CPD-25690
Stigmatellin (cpd08929): formula C30H42O7, charge 0, mass 514.0; SMILES C/C=C(C)/C=C/C=C/[C@H](OC)[C@@H](C)[C@@H](OC)[C@@H](C)CCc1oc2c(O)c(OC)cc(OC)c2c(=O)c1C; InChIKey UZHDGDDPOPDJGM-CVOZLMQJSA-N; synonyms Stigmatellin A; stigmatellin A; KEGG C12148; MetaCyc CPD0-1686
Stigmatellin X (cpd08930): formula C28H37O6, charge -1, mass 470.0; SMILES C/C=C(C)/C=C/C=C/[C@H](OC)[C@@H](C)[C@@H](OC)[C@@H](C)CCc1oc2cc([O-])cc(O)c2c(=O)c1C; InChIKey BPELVOOPJCBAGM-GEJNJBTGSA-M; KEGG C12149
Stigmatellin Y (cpd08931): formula C29H39O6, charge -1, mass 484.0; SMILES C/C=C(C)/C=C/C=C/[C@H](OC)[C@@H](C)[C@@H](OC)[C@@H](C)CCc1oc2cc([O-])cc(OC)c2c(=O)c1C; InChIKey BXPDHYNAAYOQOQ-XBBODHJJSA-M; KEGG C12150
Mycolactone (cpd08932): formula C44H70O9, charge 0, mass 742.0; SMILES CC(=C\C=C\C(C)=C\[C@H](O)[C@@H](O)C[C@H](C)O)/C=C(C)/C=C/C(=O)O[C@H]1CCCC(=O)O[C@@H]([C@@H](C)C/C(C)=C/[C@@H](C)[C@H](O)C[C@@H](C)O)C/C=C(\C)C[C@@H]1C; InChIKey WKTLNJXZVDLRTJ-QRRXZRELSA-N; KEGG C12151
Niddamycin (cpd08933): formula C39H64NO14, charge 1, mass 770.0; SMILES CO[C@@H]1[C@@H](O[C@@H]2O[C@H](C)[C@@H](O[C@H]3C[C@@](C)(O)[C@@H](OC(=O)C(C)C)[C@H](C)O3)[C@H]([NH+](C)C)[C@H]2O)[C@@H](CC=O)C[C@@H](C)C(=O)/C=C/C=C/C[C@@H](C)OC(=O)C[C@H]1O; InChIKey REPPNUPKOJKPSP-ZZNWINOMSA-O; KEGG C12152
Epothilone A (cpd08934): formula C26H39NO6S, charge 0, mass 493.0; SMILES C/C(=C\c1csc(C)n1)[C@@H]1C[C@@H]2O[C@@H]2CCC[C@H](C)[C@H](O)[C@@H](C)C(=O)C(C)(C)[C@@H](O)CC(=O)O1; InChIKey HESCAJZNRMSMJG-KKQRBIROSA-N; synonyms (-)-epothilone A; (1S,3S,7S,10R,11S,12S,16R)-7,11-dihydroxy-8,8,10,12-tetramethyl-3-[(1E)-1-(2-methyl-1,3-thiazol-4-yl)prop-1-en-2-yl]-4,17-dioxabicyclo[14.1.0]heptadecane-5,9-dione; (1S,7S,10R,11S,12S,16R)-7-Hydroxy-11-(S)-hydroxy-8,8,10,12-tetramethyl-3-[(E)-1-methyl-2-(2-methyl-thiazol-4-yl)-vinyl]-4,17-dioxa-bicyclo[14.1.0]heptadecane-5,9-dione; Epo A; KEGG C12153; ChEBI 31549; reaction: O2 + 2 H+ + Epothilone C + 2 reduced [2Fe-2S]-[ferredoxin] <=> H2O + Epothilone A + 2 oxidized [2Fe-2S]-[ferredoxin] (rxn52512)
Epothilone B (cpd08935): formula C27H41NO6S, charge 0, mass 507.0; SMILES C/C(=C\c1csc(C)n1)[C@@H]1C[C@@H]2O[C@]2(C)CCC[C@H](C)[C@H](O)[C@@H](C)C(=O)C(C)(C)[C@@H](O)CC(=O)O1; InChIKey QXRSDHAAWVKZLJ-PVYNADRNSA-N; synonyms (-)-epothilone B; (1S,3S,7S,10R,11S,12S,16R)-7,11-dihydroxy-8,8,10,12,16-pentamethyl-3-[(1E)-1-(2-methyl-1,3-thiazol-4-yl)prop-1-en-2-yl]-4,17-dioxabicyclo[14.1.0]heptadecane-5,9-dione; EPO 906; Epo B; EpoB; Patupilone; patupilona; patupilone; KEGG C12154; ChEBI 31550; reaction: O2 + 2 H+ + Epothilone D + 2 reduced [2Fe-2S]-[ferredoxin] <=> H2O + Epothilone B + 2 oxidized [2Fe-2S]-[ferredoxin] (rxn52513)
Nystatin A1 (cpd08936): formula C47H75NO17, charge 0, mass 925.0; SMILES C[C@@H]1[C@H](O)[C@@H](C)/C=C/C=C/CCC=C/C=C/C=CC=C[C@H](O[C@@H]2O[C@H](C)[C@@H](O)[C@H]([NH3+])[C@@H]2O)C[C@@H]2O[C@](O)(C[C@@H](O)[C@H](O)CC[C@@H](O)C[C@@H](O)C[C@@H](O)CC(=O)O[C@H]1C)C[C@H](O)[C@H]2C(=O)[O-]; InChIKey VQOXZBDYSJBXMA-NQTDYLQESA-N; synonyms nystatin; KEGG C12155; MetaCyc CPD-17212; reaction: demycosaminyl-nystatin + GDP-mycosamine <=> GDP + H+ + Nystatin A1 (rxn44701)
Nystatin A3 (cpd08937): formula C53H85NO20, charge 0, mass 1055.0; SMILES C[C@@H]1[C@H](OC2C[C@@H](O)[C@@H](O)[C@H](C)O2)[C@@H](C)/C=C/C=C/CCC=C/C=C/C=CC=C[C@H](O[C@@H]2O[C@H](C)[C@@H](O)[C@H]([NH3+])[C@@H]2O)C[C@@H]2O[C@](O)(C[C@@H](O)[C@H](O)CC[C@@H](O)C[C@@H](O)C[C@@H](O)CC(=O)O[C@H]1C)C[C@H](O)[C@H]2C(=O)[O-]; InChIKey IKYMLQOHQLVORI-PLAPNZKPSA-N; KEGG C12156
Myxalamid S (cpd08938): formula C25H41NO4, charge 0, mass 419.0; SMILES CC(/C=C/C(O)C/C=C/C=C(\C)C(=O)N[C@@H](C)CO)=C\[C@@H](C)[C@@H](O)/C(C)=C/C(C)C; InChIKey GADFOYPOADGIMS-NWAXCZKQSA-N; KEGG C12157
Myxalamid A (cpd08939): formula C26H41NO3, charge 0, mass 415.0; SMILES CCC(C)/C=C(\C)[C@H](O)[C@H](C)/C=C(C)/C=C/C=C\C=C\C=C(/C)C(=O)N[C@@H](C)CO; InChIKey GDEZZTBHSFKRJN-PWOULSLOSA-N; KEGG C12158
Myxalamid B (cpd08940): formula C25H39NO3, charge 0, mass 401.0; SMILES CC(/C=C/C=C\C=C\C=C(/C)C(=O)N[C@@H](C)CO)=C\[C@@H](C)[C@@H](O)/C(C)=C/C(C)C; InChIKey QQZJCNSHAVQKIC-DDKJXSSXSA-N; KEGG C12159
Myxalamid C (cpd08941): formula C24H37NO3, charge 0, mass 387.0; SMILES CC/C=C(\C)[C@H](O)[C@H](C)/C=C(C)/C=C/C=C\C=C\C=C(/C)C(=O)N[C@@H](C)CO; InChIKey QGJPEZISMDKYLK-HSSWLXNDSA-N; KEGG C12160
Myxalamid D (cpd08942): formula C23H35NO3, charge 0, mass 373.0; SMILES C/C=C(\C)[C@H](O)[C@H](C)/C=C(C)/C=C/C=C\C=C\C=C(/C)C(=O)N[C@@H](C)CO; InChIKey SJFXXCHPVOUCOT-GWBIGIMOSA-N; KEGG C12161
Powelline (cpd08944): formula C17H20NO4, charge 1, mass 301.0; SMILES COc1c2c(cc3c1OCO3)[C@]13C=C[C@H](O)C[C@H]1[NH+](CC3)C2; InChIKey VXTCKUJRGBGTEH-NCAQKEMTSA-O; synonyms 1,2-Didehydro-7-methoxycrinan-3arpha-ol; KEGG C12163
Hamayne (cpd08945): formula C16H18NO4, charge 1, mass 287.0; SMILES O[C@H]1C=C[C@@]23c4cc5c(cc4C[NH+](C[C@@H]2O)[C@H]3C1)OCO5; InChIKey KWAOMPWGIIXDPH-MVWHLILJSA-O; synonyms Bulbispermine; KEGG C12164
3-O-Acetylhamayne (cpd08946): formula C18H20NO5, charge 1, mass 329.0; SMILES CC(=O)O[C@H]1C=C[C@@]23c4cc5c(cc4C[NH+](C[C@@H]2O)[C@H]3C1)OCO5; InChIKey NWAYYOQRSAEORM-JUKXBJQTSA-O; KEGG C12165
1-O-Acetyllycorine (cpd08947): formula C18H20NO5, charge 1, mass 329.0; SMILES CC(=O)O[C@H]1[C@H]2c3cc4c(cc3C[NH+]3CCC(=C[C@@H]1O)[C@H]23)OCO4; InChIKey BIGUPJIJZYZJMV-VIBAHUMZSA-O; KEGG C12166
Cherylline (cpd08948): formula C17H20NO3, charge 1, mass 285.0; SMILES COc1cc2c(cc1O)C[NH+](C)C[C@H]2c1ccc(O)cc1; InChIKey VXXVFIKKBBVGIR-HNNXBMFYSA-O; KEGG C12167
Crinamidine (cpd08949): formula C17H20NO5, charge 1, mass 317.0; SMILES COc1c2c(cc3c1OCO3)[C@@]13CC[NH+](C2)[C@@H]1C[C@@H](O)[C@@H]1O[C@@H]13; InChIKey HHEOZJCKMANJQV-CUQLUGJVSA-O; KEGG C12168
1-Epideacetylbowdensine (cpd08950): formula C19H24NO6, charge 1, mass 319.0; SMILES COc1c2c(cc3c1OCO3)[C@@]13CC[NH+](C2)[C@@H]1CC[C@H](OC(C)=O)[C@@H]3O; InChIKey DTTIPGMCFAKXCP-UAFONNFLSA-O; KEGG C12169
Zephyranthine (cpd08951): formula C16H20NO4, charge 1, mass 289.0; SMILES O[C@H]1[C@H]2c3cc4c(cc3C[NH+]3CC[C@H](C[C@H]1O)[C@H]23)OCO4; InChIKey VJILFEGOWCJNIK-YDJYNKLNSA-O; KEGG C12170
1,2-O-Diacetylzephyranthine (cpd08952): formula C20H24NO6, charge 1, mass 373.0; SMILES CC(=O)O[C@H]1[C@H]2c3cc4c(cc3C[NH+]3CC[C@H](C[C@H]1OC(C)=O)[C@H]23)OCO4; InChIKey IUKYXZADSGGCJJ-UJXPUUNTSA-O; KEGG C12171
11alpha-Hydroxygalanthamine (cpd08953): formula C17H22NO4, charge 1, mass 303.0; SMILES COc1ccc2c3c1O[C@@H]1C[C@H](O)C=C[C@]31[C@@H](O)C[NH+](C)C2; InChIKey YLFKDWVECRVHGB-ABYLEIOUSA-O; KEGG C12172
Hemanthidine (cpd08955): formula C17H20NO5, charge 1, mass 317.0; SMILES CO[C@@H]1C=C[C@@]23c4cc5c(cc4C(O)[NH+](C[C@@H]2O)[C@H]3C1)OCO5; InChIKey ZSTPNQLNQBRLQF-MTJLQIHRSA-O; synonyms Haemanthidine; KEGG C12174
3-Epimacronine (cpd08958): formula C18H20NO5, charge 1, mass 347.0; SMILES CO[C@@H]1C=C[C@@]23c4cc5c(cc4C(=O)O[C@H]2C[NH+](C)[C@H]3C1)OCO5; InChIKey YEISBJOTHHFANE-NJVUAGGXSA-O; KEGG C12178
Tazettine (cpd08959): formula C18H22NO5, charge 1, mass 331.0; SMILES CO[C@@H]1C=C[C@@]23c4cc5c(cc4CO[C@@]2(O)C[NH+](C)[C@H]3C1)OCO5; InChIKey YLWAQARRNQVEHD-IEGACIPQSA-O; synonyms Sekisanin; KEGG C12179
Ismine (cpd08961): formula C15H15NO3, charge 0, mass 257.0; SMILES CNc1ccccc1-c1cc2c(cc1CO)OCO2; InChIKey GSEKYIWUAPZIEF-UHFFFAOYSA-N; KEGG C12181
Trispheridine (cpd08962): formula C14H9NO2, charge 0, mass 223.0; SMILES c1ccc2c(c1)ncc1cc3c(cc12)OCO3; InChIKey RFILRSDHWIIIMN-UHFFFAOYSA-N; synonyms Trisphaeridine; KEGG C12182
Obliquine (cpd08963): formula C26H28N2O5, charge 0, mass 448.0; SMILES CO[C@@H]1C=C[C@@]23c4cc5c(cc4CN(CCc4ccc(O)cc4)[C@@H]2C(=O)N(C)[C@H]3C1)OCO5; InChIKey MNZZTIOCKJEHEP-XVZHEKKHSA-N; KEGG C12183
Narcissidine (cpd08964): formula C18H24NO5, charge 1, mass 333.0; SMILES COc1cc2c(cc1OC)[C@@H]1[C@H](O)[C@@H](OC)[C@H](O)C3=CC[NH+](C2)[C@H]31; InChIKey OHZXJDOKMFHAFO-PNKHAZJDSA-O; KEGG C12184
Nangustine (cpd08965): formula C16H18NO4, charge 1, mass 287.0; SMILES O[C@H]1[C@H]2C(=CC[C@@H]1O)[C@H]1C[NH+]2Cc2cc3c(cc21)OCO3; InChIKey SZJIAQIHDKIFGC-NOXHYTERSA-O; KEGG C12185
Pancracine (cpd08966): formula C16H18NO4, charge 1, mass 287.0; SMILES O[C@H]1C=C2[C@H]3C[NH+](Cc4cc5c(cc43)OCO5)[C@H]2C[C@@H]1O; InChIKey JKZMYBLUKAMPKM-XUXIUFHCSA-O; KEGG C12186
Pseudolycorine (cpd08967): formula C16H20NO4, charge 1, mass 289.0; SMILES COc1cc2c(cc1O)[C@@H]1[C@H](O)[C@@H](O)C=C3CC[NH+](C2)[C@H]31; InChIKey CKAHWDNDUGDSLE-ARLBYUKCSA-O; synonyms 3,12-Didehydro-9-methoxygalanthan-1alpha,2beta,10-triol; KEGG C12187
Vasconine (cpd08968): formula C17H16NO2, charge 1, mass 266.0; SMILES COc1cc2c[n+]3c4c(cccc4c2cc1OC)CC3; InChIKey DYLVVAHQPYKZRX-UHFFFAOYSA-N; KEGG C12188
Ungeremine (cpd08969): formula C16H11NO3, charge 0, mass 266.0; SMILES [O-]c1cc2c3c(c1)c1cc4c(cc1c[n+]3CC2)OCO4; InChIKey DFQOXFIPAAMFAU-UHFFFAOYSA-N; KEGG C12189
9-O-Demethylhomolycorine (cpd08970): formula C17H20NO4, charge 1, mass 301.0; SMILES COc1cc2c(cc1O)C(=O)O[C@@H]1CC=C3CC[NH+](C)[C@H]3[C@H]21; InChIKey VLDOBKJPRUQEEC-FVQBIDKESA-O; KEGG C12190
ent-6beta-Hydroxybuphanisine (cpd08971): formula C17H20NO4, charge 1, mass 301.0; SMILES CO[C@@H]1C=C[C@@]23CC[NH+]([C@H]2C1)[C@@H](O)c1cc2c(cc13)OCO2; InChIKey VCFGXYUXSWZFDE-GEMNNEOKSA-O; KEGG C12191
ent-6alpha-Hydroxybuphanisine (cpd08972): formula C17H20NO4, charge 1, mass 301.0; SMILES CO[C@@H]1C=C[C@]23CC[NH+]([C@H](O)c4cc5c(cc42)OCO5)[C@H]3C1; InChIKey VCFGXYUXSWZFDE-SQBBPKDDSA-O; KEGG C12192
11-Hydroxyvittatine (cpd08974): formula C16H18NO4, charge 1, mass 287.0; SMILES OC1C[NH+]2Cc3cc4c(cc3[C@]13C=C[C@@H](O)C[C@H]23)OCO4; InChIKey KWAOMPWGIIXDPH-UJONCCOVSA-O; KEGG C12194
Zephyramine (cpd08975): formula C17H22NO3, charge 1, mass 287.0; SMILES COc1cc2c(cc1OC)[C@@]13CC[NH+](C2)C1CC[C@@H]1O[C@@H]13; InChIKey RAWVDDAJSCCYHU-CSJRWYNFSA-O; KEGG C12195
(+/-)-Bocconarborine A (cpd08976): formula C44H36N2O9, charge 0, mass 736.0; SMILES COc1ccc2c(c1OC)[C@@H](CC(=O)C[C@H]1c3cc4c(cc3-c3ccc5cc6c(cc5c3N1C)OCO6)OCO4)N(C)c1c-2ccc2cc3c(cc12)OCO3; InChIKey MQZDOSAHCDNWQT-JHOUSYSJSA-N; synonyms Bocconarborine A; KEGG C12196
(+/-)-Bocconarborine B (cpd08977): formula C44H36N2O9, charge 0, mass 736.0; SMILES COc1ccc2c(c1OC)[C@H](CC(=O)C[C@H]1c3cc4c(cc3-c3ccc5cc6c(cc5c3N1C)OCO6)OCO4)N(C)c1c-2ccc2cc3c(cc12)OCO3; InChIKey MQZDOSAHCDNWQT-LQJZCPKCSA-N; KEGG C12197
6-(2-Hydroxyethyl)-5,6-dihydrosanguinarine (cpd08978): formula C22H19NO5, charge 0, mass 377.0; SMILES CN1c2c(ccc3cc4c(cc23)OCO4)-c2ccc3c(c2C1CCO)OCO3; InChIKey GSEHWAORUDPHTL-UHFFFAOYSA-N; KEGG C12198
3-Methoxy-8,9-methylenedioxy-3,4-dihydrophenanthridine (cpd08979): formula C15H13NO3, charge 0, mass 255.0; SMILES COC1C=Cc2c(ncc3cc4c(cc23)OCO4)C1; InChIKey OIOVDHXEPUXTQZ-UHFFFAOYSA-N; synonyms 3-Methoxy-3,4-dihydro-[1,3]-dioxolo-[4,5-j]-phenanthridine; KEGG C12199
6-Acetonyl-5,6-dihydrochelerythrine (cpd08980): formula C24H23NO5, charge 0, mass 405.0; SMILES COc1ccc2c(c1OC)C(CC(C)=O)N(C)c1c-2ccc2cc3c(cc12)OCO3; InChIKey VGTQLFWIJIABSU-UHFFFAOYSA-N; synonyms (+/-)-6-Acetonyldihydrochelerythrine; KEGG C12200